Speculative biosynthetic pathway of jerantinine A and related vinca alkaloids (1) (B) Sustainable biomimetic semi-synthesis of (−)-jerantinine A (1) and (−)-jerantinine E (3), beginning from the proposed biogenetic precursor, (−)-tabersonine (4)
Sustainable Syntheses of (−)-Jerantinines A & E and Structural Characterisation of the Jerantinine-Tubulin Complex at the Colchicine Binding Site. Christopher J. Smedley, et al. Sci Rep. 2018;8:10617. PMC6045569, F2

(A) Speculative biosynthetic pathway of jerantinine A and related vinca alkaloids (1) (B) Sustainable biomimetic semi-synthesis of (−)-jerantinine A (1) and (−)-jerantinine E (3), beginning from the proposed biogenetic precursor, (−)-tabersonine (4).

Automatic matches of the figure's words to Mus musculus gene names (unchecked): Cs, thf, Boc, rh, oh, H20, H2
